2-hydroxypentanoic acid
Mus musculus, Comparative Toxicogenomics Database, MeSH C074189

Effects on cell and tissue processes:
- [Cadmium affects metabolic process] which results in increased abundance of 2-hydroxypentanoic acid, in Brain (PMID 34381081)
